# Resistance-Nodulation-Cell Division (RND) multidrug efflux transporter MexD RND multidrug efflux transporter MexD (mexD, PA4598)

Organism: Pseudomonas aeruginosa PAO1
Location: Cytoplasmic Membrane
General function: transport, response to antibiotic, response to drug, ion transport
Specific function: transporter activity, drug transmembrane transporter activity

## Gene Ontology
Component: membrane; integral component of membrane
Function: transporter activity; drug transmembrane transporter activity
Process: transport; response to antibiotic; response to drug; ion transport